P(1),P(6)-bis(5'-adenosyl)hexaphosphate (Homo sapiens): relations recorded in Comparative Toxicogenomics Database

P(1),P(6)-bis(5'-adenosyl)hexaphosphate is used to produce adenosine 5'-(hexahydrogen pentaphosphate); adenosine 5'-monophosphate.
P(1),P(6)-bis(5'-adenosyl)hexaphosphate reacts with P(1),P(5)-bis(5'-adenosyl) pentaphosphate.